Pathway figure: The SphK‐S1P‐S1PRs pathway in invasion of the nervous system by SARS‐CoV‐2 infection
Paper: Role of the SphK‐S1P‐S1PRs pathway in invasion of the nervous system by SARS‐CoV‐2 infection. Yuehai Pan, et al. Clin Exp Pharmacol Physiol. 2021 Feb 22 ;48(5):637-650. PMC8014301, F1
Candidate Homo sapiens genes, from OCR of the figure and alias matching: INA, S1PR1, S1PR2, S1PR3, S1PR4, RHO, S1PR5

Caption: Schematic diagram describing the signalling pathways transduced by S1PRs. S1P activates the S1PRs, S1PR1‐5, which transmits various intracellular signals according to the coupled Gα subunit of the heterotrimeric G protein. S1PR1 is coupled with Gi/o, while S1PR2 and S1PR3 are coupled with Gi/o, Gq and G12/13; S1PR4 and S1PR5 are coupled with Gi/o and G12/13. The signalling through Gi/o is related to the activation of Ras/ERK to promote proliferation and survival, improve survival rate through PI3K/Akt; through PI3K/Rac promote migration, enhance vascular barrier integrity and vasodilation; increase intracellular Ca2+ through PKC or PLC. Signalling through Gq mainly activates the PLC pathways. Signalling through G12/13 can promote the activation of Rho/Rho kinase, thereby inhibiting migration, reducing the integrity of the vascular barrier and inducing vasoconstriction. ERK, extracellular signal‐regulated kinase; PI3K, phosphatidylinositol 3‐kinase; AKT, protein kinase B; PKC, protein kinase C; PLC, phospholipase C
